6,7-dihydropteridine reductase (EC 1.5.1.34): catalytic mechanism

Dihydropteridine reductase catalyses the NADH-mediated reduction of quinoid dihydrobioptertin to give tetrahydrobiopterin, which functions as an essential cofactor in the biosynthetic reactions that convert phenylalanine to tyrosine, tyrosine to dihydroxyphenylalanine and tryptophan to dihydroxytryptophan. These reactions are essential to the generation of the catecholamines. These reactions are found predominantly in nerve, liver and adrenal tissue, where the function of tetrahydrobiopterin has been clearly defined. However, the presence of tetrahydrobiopterin in other tissues is yet to be determined.
Reference protein: Dihydropteridine reductase, Qdpr (P11348) of Rattus norvegicus (Rat)
Reaction: 5,6,7,8-tetrahydropteridine (CHEBI:28889) + NAD(1-) (CHEBI:57540) => 6,7-dihydropteridine (CHEBI:30156) + hydron (CHEBI:15378) + NADH(2-) (CHEBI:57945)

Catalytic residues:
- Tyr147 (Tyr146 in PDB 1dhr chain A, CATH 3.40.50.720): electrostatic stabiliser, proton shuttle (general acid/base)
- Lys151 (Lys150 in PDB 1dhr chain A, CATH 3.40.50.720): electrostatic stabiliser, proton shuttle (general acid/base)

Mechanism proposal 1 (rating 3 of 3): One possible reduction mechanism first begins with proton transfer from Tyr146 hydroxyl to the substrate carbonyl, followed by rapid hydride transfer to pteridine N(5) position from NADH.
Step 1. 
References: Structural and mechanistic characteristics of dihydropteridine reductase: a member of the Tyr-(Xaa)3-Lys-containing family of reductases and dehydrogenases. (PMID:8202530); Critical Residues for Structure and Catalysis in Short-chain Dehydrogenases/Reductases (PMID:11976334); Altered structural and mechanistic properties of mutant dihydropteridine reductases. (PMID:8631945)
